Exercise and hypertrophy in skeletal muscle
Organism: Homo sapiens. WikiPathways WP516.
Classified as: heart disease; muscle cell; cell of skeletal muscle; disease pathway

Model of the effects of resistance exercise on gene regulation in human quadriceps muscle after an acute bout of isotonic exercise.

Proteins on this pathway have targeted assays available via the CPTAC Assay Portal

Steps of the pathway:
- (HBEGF, IFRD1) -> Proliferative response
- IL18 -> IFNG
- IL18 drives transcription or translation of MYOG (dashed line)
- IFNG -> Proliferative response
- ADAM10 -> HBEGF (dashed line)
- GDF8 (MSTN) -| Proliferative response
- (VEGF (VEGFA), CYR61 (CCN1)) -> Angiogenesis
- IL1R1 acts on the receptor IL1A
- IL1R1 drives transcription or translation of MYOG
- (WDR1, EIF4E, VEGF (VEGFA), ATF3, JUND, CYR61 (CCN1), DUSP14) -> Protein synthesis
- EIF4EBP1 -| Protein synthesis
- NR4A3 drives transcription or translation of ?

Also drawn, without a connecting line: (EIF4E, DUSP14); (ATF3, JUND); WDR1; ANKRD1; TCF8 (ZEB1)

Gene products (20): WDR1, EIF4EBP1, IL1R1, NR4A3, IL1A, IFNG, EIF4E, VEGFA, ATF3, ZEB1, JUND, MSTN, ADAM10, CCN1, ANKRD1, DUSP14, HBEGF, IFRD1, MYOG, IL18

Diagram labels: HB-EGF correlated; Extracellular; Correlate to all 4 MINOR probes; -698; -634; +296; +500; Nucleus
References:
- Zambon AC et al. (2003) Time- and exercise-dependent gene regulation in human skeletal muscle. Genome Biol. PMID 14519196